subtilin biosynthetic gene cluster from Bacillus subtilis subsp. spizizenii ATCC 6633 (MIBiG BGC0000559)

Organism: Bacillus subtilis subsp. spizizenii ATCC 6633 (NCBI taxon 703612)
Biosynthetic class: ribosomal, RiPP (RiPP type Lanthipeptide)
Locus: U09819.1. Evidence linking the locus to the compound: Knock-out studies; Enzymatic assays; Heterologous expression; Gene expression correlated with compound production
Annotation: completeness complete, quality questionable.

Compounds
- subtilin: C148H227N39O38S5, 3318.5633 Da; SMILES NC(CC1=CNC2=C1C=CC=C2)C(NC(CCCCN)C(NC(CSCC(C(NC(C5C)C(N4C(C(NC([H])C(NC(CS5)C(NC(C(C)C)C(NC(C6C)C(NC([H])C(NC(C)C(NC(CC(C)C)C(NC(CCC(N)=O)C(NC(C(NC(CS6)C(NC(CC7=CC=CC=C7)C(NC(CC(C)C)C(NC(CCC(N)=O)C(NC(C8C)C(NC(CC(C)C)C(NC(C9C)C(NC(CS8)C(NC(CC(N)=O)C(NC(CS9)C(NC(CCCCN)C(NC(C(CC)C)C(NC(C(NC(CCCCN)C(O)=O)=O)=C)=O)=O)=O)=O)=O)=O)=O)=O)=O)=O)=O)=O)=O)=CC)=O)=O)=O)=O)=O)=O)=O)=O)=O)CCC4)=O)=O)NC3=O)C(NC(CCC(O)=O)C(NC(C(NC3CC(C)C)=O)=C)=O)=O)=O)=O; bioactivity: antibacterial, signalling

Genes, in cluster order
- spaB (AAB91586.1; 1030 aa, + strand): SpaB. predicted role: biosynthetic; domains Lant_dehydr_N, Lanthipeptide_LanB_RRE, Lant_dehydr_C
- spaT (AAB91587.1; 614 aa, + strand): SpaT. predicted role: transport
- spaC (AAB91588.1; 441 aa, + strand): SpaC. predicted role: biosynthetic; domains LANC_like
- spaS (AAB91589.1; 56 aa, + strand): SpaS. predicted role: biosynthetic, additional; domains TIGR03731, mature_a
- spai (AAB91598.1; 165 aa, + strand): SpaI
- spaF (AAB91597.1; 247 aa, + strand): SpaF. predicted role: transport
- spaE (AAB91596.1; 251 aa, + strand): SpaE
- spaG (AAB91595.1; 203 aa, + strand): SpaG
- spaR (AAB91594.1; 220 aa, + strand): SpaR. predicted role: regulatory
- spaK (AAB91593.1; 459 aa, + strand): SpaK. predicted role: regulatory
- AAB91592.1 (108 aa, - strand): Orf1. predicted role: regulatory
- AAB91591.1 (139 aa, - strand): Orf2. predicted role: other
- yvan (AAB91590.1; 135 aa, - strand): Yvan. predicted role: other

References: PMID 195183, PMID 178855, PMID 201261, PMID 201725, PMID 202094, PMID 11972779, PMID 12622817, PMID 12705882, PMID 25381239, PMID 8439156, PMID 1539969, PMID 8085823